EC 1.1.1.101: acylglycerone-phosphate reductase

Other names: palmitoyldihydroxyacetone-phosphate reductase
Class: Oxidoreductases (EC 1.-.-.-) > Acting on the CH-OH group of donors (EC 1.1.-.-) > With NAD(+) or NADP(+) as acceptor (EC 1.1.1.-)
Reaction catalysed:
- 1-hexadecanoyl-sn-glycero-3-phosphate + NADP(+) = 1-hexadecanoylglycerone 3-phosphate + NADPH + H(+)
Rhea reactions: 1-hexadecanoyl-sn-glycero-3-phosphate + NADP(+) = 1-hexadecanoylglycerone 3-phosphate + NADPH + H(+) (RHEA:17341); a 1-O-alkylglycerone 3-phosphate + NADPH + H(+) = a 1-O-alkyl-sn-glycero-3-phosphate + NADP(+) (RHEA:36175)
Comments:
- Also acts on alkylglycerone 3-phosphate and alkylglycerol 3-phosphate.

Swiss-Prot proteins (10 in 10 organisms):
- Bos taurus (Bovine): DHRS7B (Q3T0R4)
- Danio rerio (Zebrafish) (Brachydanio rerio): dhrs7b (Q566S6)
- Homo sapiens (Human): DHRS7B (Q6IAN0)
- Mus musculus (Mouse): Dhrs7b (Q99J47)
- Pongo abelii (Sumatran orangutan) (Pongo pygmaeus abelii): DHRS7B (Q5R6U1)
- Rattus norvegicus (Rat): Dhrs7b (Q5RJY4)
- Saccharomyces cerevisiae (strain ATCC 204508 / S288c) (Baker's yeast): AYR1 (P40471)
- Schizosaccharomyces pombe (strain 972 / ATCC 24843) (Fission yeast): ayr1 (Q09851)
- Xenopus laevis (African clawed frog): dhrs7b (Q0IH28)
- Xenopus tropicalis (Western clawed frog) (Silurana tropicalis): dhrs7b (Q0VFE7)
